Signal transducer and activator of transcription 1-alpha/beta (STAT1, UniProt P42224)

Organism: Homo sapiens

Reactions it takes part in
THPO-MPL-JAK2 complex + Signal transducer and activator of transcription 1-alpha/beta + STAT5A-STAT5B complex + Signal transducer and activator of transcription 3 => Signal transducer and activator of transcription 1-alpha/beta + STAT5A-STAT5B complex + Signal transducer and activator of transcription 3
STAT5A-STAT5B complex + Signal transducer and activator of transcription 1-alpha/beta + Signal transducer and activator of transcription 3 => [Signal transducer and activator of transcription 5A (STAT5A):Signal transducer and activator of transcription 5B (STAT5B)] + Signal transducer and activator of transcription 1-alpha/beta + Signal transducer and activator of transcription 3 + STAT5A-STAT5B complex
Signal transducer and activator of transcription 1-alpha/beta + Signal transducer and activator of transcription 3 => Signal transducer and activator of transcription 1-alpha/beta + Signal transducer and activator of transcription 3

Regulation
Tyrosine-protein kinase JAK1 activates (+) Signal transducer and activator of transcription 1-alpha/beta
Mitogen-activated protein kinase 14 with Magnesium activates (+) Signal transducer and activator of transcription 1-alpha/beta

Function
Signal transducer and transcription activator that mediates cellular responses to interferons (IFNs), cytokine KITLG/SCF and other cytokines and other growth factors. Following type I IFN (IFN-alpha and IFN-beta) binding to cell surface receptors, signaling via protein kinases leads to activation of Jak kinases (TYK2 and JAK1) and to tyrosine phosphorylation of STAT1 and STAT2. The phosphorylated STATs dimerize and associate with ISGF3G/IRF-9 to form a complex termed ISGF3 transcription factor, that enters the nucleus (PubMed:28753426). ISGF3 binds to the IFN stimulated response element (ISRE) to activate the transcription of IFN-stimulated genes (ISG), which drive the cell in an antiviral state. In response to type II IFN (IFN-gamma), STAT1 is tyrosine- and serine-phosphorylated (PubMed:26479788). It then forms a homodimer termed IFN-gamma-activated factor (GAF), migrates into the nucleus and binds to the IFN gamma activated sequence (GAS) to drive the expression of the target genes, inducing a cellular antiviral state. Becomes activated in response to KITLG/SCF and KIT signaling. May mediate cellular responses to activated FGFR1, FGFR2, FGFR3 and FGFR4.